Lipid IV(A) biosynthesis in Sodalis glossinidius (strain morsitans)

Class: Glycolipid biosynthesis

Sub-pathway: lipid IV(A) from (3R)-3-hydroxytetradecanoyl-[acyl-carrier-protein] and UDP-N-acetyl-alpha-D-glucosamine
Step 1 of 6: Acyl-[acyl-carrier-protein]--UDP-N-acetylglucosamine O-acyltransferase, gene lpxA (SG1931), UniProt Q2NRL9, EC 2.3.1.129
  a (3R)-hydroxyacyl-[ACP] + UDP-N-acetyl-alpha-D-glucosamine = a UDP-3-O-[(3R)-3-hydroxyacyl]-N-acetyl-alpha-D-glucosamine + holo-[ACP] [RHEA:67812]
  Location: Cytoplasm
  Evidence for the pathway: by sequence model
Step 2 of 6: UDP-3-O-acyl-N-acetylglucosamine deacetylase, gene lpxC (SG0454), UniProt Q2NVU6, EC 3.5.1.108
  a UDP-3-O-[(3R)-3-hydroxyacyl]-N-acetyl-alpha-D-glucosamine + H2O = a UDP-3-O-[(3R)-3-hydroxyacyl]-alpha-D-glucosamine + acetate [RHEA:67816]
  Cofactors: Zn(2+)
  Function: Catalyzes the hydrolysis of UDP-3-O-myristoyl-N-acetylglucosamine to form UDP-3-O-myristoylglucosamine and acetate, the committed step in lipid A biosynthesis.
  Evidence for the pathway: by sequence model
Step 3 of 6: UDP-3-O-(3-hydroxymyristoyl)glucosamine N-acyltransferase, gene lpxD (SG1933), UniProt Q2NRL7, EC 2.3.1.191
  a UDP-3-O-[(3R)-3-hydroxyacyl]-alpha-D-glucosamine + a (3R)-hydroxyacyl-[ACP] = a UDP-2-N,3-O-bis[(3R)-3-hydroxyacyl]-alpha-D-glucosamine + holo-[ACP] + H(+) [RHEA:53836]
  UDP-3-O-[(3R)-3-hydroxytetradecanoyl]-alpha-D-glucosamine + (3R)-hydroxytetradecanoyl-[ACP] = UDP-2-N,3-O-bis[(3R)-3-hydroxytetradecanoyl]-alpha-D-glucosamine + holo-[ACP] + H(+) [RHEA:17817]
  Function: Catalyzes the N-acylation of UDP-3-O-(hydroxytetradecanoyl)glucosamine using 3-hydroxytetradecanoyl-ACP as the acyl donor. Is involved in the biosynthesis of lipid A, a phosphorylated glycolipid that anchors the lipopolysaccharide to the outer membrane of the cell.
  Evidence for the pathway: by sequence model
Step 4 of 6: UDP-2,3-diacylglucosamine hydrolase, gene lpxH (SG0703), UniProt Q2NV47, EC 3.6.1.54
  UDP-2-N,3-O-bis[(3R)-3-hydroxytetradecanoyl]-alpha-D-glucosamine + H2O = 2-N,3-O-bis[(3R)-3-hydroxytetradecanoyl]-alpha-D-glucosaminyl 1-phosphate + UMP + 2 H(+) [RHEA:25213]
  Cofactors: Mn(2+)
  Location: Cell inner membrane; Peripheral membrane protein; Cytoplasmic side
  Evidence for the pathway: by sequence model
Step 5 of 6: Lipid-A-disaccharide synthase, gene lpxB (SG1930), UniProt Q2NRM0, EC 2.4.1.182
  2-N,3-O-bis[(3R)-3-hydroxytetradecanoyl]-alpha-D-glucosaminyl 1-phosphate + UDP-2-N,3-O-bis[(3R)-3-hydroxytetradecanoyl]-alpha-D-glucosamine = lipid A disaccharide (E. coli) + UDP + H(+) [RHEA:22668]
  a lipid X + a UDP-2-N,3-O-bis[(3R)-3-hydroxyacyl]-alpha-D-glucosamine = a lipid A disaccharide + UDP + H(+) [RHEA:67828]
  Function: Condensation of UDP-2,3-diacylglucosamine and 2,3-diacylglucosamine-1-phosphate to form lipid A disaccharide, a precursor of lipid A, a phosphorylated glycolipid that anchors the lipopolysaccharide to the outer membrane of the cell.
  Evidence for the pathway: by sequence model
Step 6 of 6: Tetraacyldisaccharide 4'-kinase, gene lpxK (SG0996), UniProt Q2NUA4, EC 2.7.1.130
  a lipid A disaccharide + ATP = a lipid IVA + ADP + H(+) [RHEA:67840]
  Function: Transfers the gamma-phosphate of ATP to the 4'-position of a tetraacyldisaccharide 1-phosphate intermediate (termed DS-1-P) to form tetraacyldisaccharide 1,4'-bis-phosphate (lipid IVA).
  Evidence for the pathway: by sequence model
